CGB3 (Homo sapiens): relations recorded in Comparative Toxicogenomics Database (part 1 of 2)
Gene-to-gene relations here were derived automatically, often by joining two papers through a shared chemical. They need not mean that one gene acts on the other.

CGB3 catalyses a step that follows the step catalysed by ADCYAP1 [PMID 7733904, 19541795]; ADIPOQ [PMID 18931039, 19541795]; ADRB1 [PMID 11562432, 12761341, 14502278, 14730417, 15060759, 17200720 and 3 more]; ADRB2 [PMID 10516654, 10952688, 11562432, 12920204, 14730417, 16036225 and 7 more]; ADRB3 [PMID 10952688, 14730417, 19541795]; AKR1C3 [PMID 16263811, 19010312, 20036328, 26049154, 26377646]; ALPP [PMID 1495895, 22429990, 26049154, 26377646]; AR [PMID 22107839, 26049154, 26377646]; AVP [PMID 19541795, 20683494]; AVPR2 [PMID 19541795, 20683494, 33638691]; CALCA [PMID 15297469, 17295025, 18463244, 19541795]; CGA [PMID 19541795, 20378682, 21642635, 21737371, 22451503, 23071612 and 4 more]; CNR1 [PMID 10422789, 11730719, 17953657, 19541795, 27429655]; CNR2 [PMID 17558435, 19541795, 27429655]; CRH [PMID 19541795, 20702571]; CRHR1 [PMID 19541795, 20702571]; CYP11B2 [PMID 12783697, 26049154, 26377646]; CYP17A1 [PMID 21427057, 22429990, 26049154, 26377646, 34536543]; CYP19A1 [PMID 12568797, 16030167, 16054388, 16949385, 22429990, 26049154 and 1 more]; CYP3A7 [PMID 15985487, 22429990]; DRD1 [PMID 19541795]; DRD2 [PMID 17958328, 19541795]; ESR1 [PMID 19541795, 19766106]; ESR2 [PMID 19541795, 19766106]; FSHB [PMID 7655650, 8263139, 15070871, 18535249, 19541795, 22429990 and 3 more].
CGB3 catalyses a step that follows the step catalysed by FSHR [PMID 19541795]; GCG [PMID 19541795, 25191754]; GHRH [PMID 19541795, 22308467]; GIP [PMID 19541795, 25191754]; GIPR [PMID 19541795, 25191754]; GLP1R [PMID 19541795, 25191754]; GNAL [PMID 15598656, 19541795]; GNAS [PMID 11895442, 15598656, 19541795]; GPBAR1 [PMID 17963371, 19541795]; HCAR2 [PMID 17124637, 19541795, 20655299]; HCAR3 [PMID 19237584, 19541795]; HRH1 [PMID 2419744, 19541795]; HRH2 [PMID 9187264, 9681472, 12065605, 19541795]; HSD17B1 [PMID 16054388, 22429990]; HSD17B2 [PMID 16054388, 18855374, 22429990]; HSD17B3 [PMID 17071532, 17158782, 26049154, 26377646]; HSD17B4 [PMID 16054388, 22429990]; HSD17B7 [PMID 16054388, 22429990]; HSD3B1 [PMID 16054388, 26049154, 26377646]; HTR1A [PMID 11356925, 19541795, 20580787]; HTR1B [PMID 11134654, 19541795]; HTR7 [PMID 10720076, 14578406, 19509219, 19541795]; IGF2 [PMID 22429990, 24055520]; IL1B [PMID 8904084, 17709599, 19541795]; IL4 [PMID 12230500, 19541795].
CGB3 catalyses a step that follows the step catalysed by IL6 [PMID 22429990]; LEP [PMID 11342529, 19541795]; LHB [PMID 2667955, 6430271, 7589908, 8263139, 11466222, 19541795 and 7 more]; LHCGR [PMID 19541795]; MTNR1B [PMID 20207350, 26049154, 26377646]; PDE4B [PMID 19541795]; PEBP1 [PMID 19541795, 26670611]; PRL [PMID 956353, 2943108, 8977754, 9334596, 12650681, 26049154 and 1 more]; PTGER2 [PMID 19541795]; PTGER4 [PMID 19541795]; PTHLH [PMID 10600786, 19541795]; SHBG [PMID 16926255, 22429990]; SLC6A2 [PMID 17234900, 19541795]; SLC6A3 [PMID 15764732, 17234900, 19541795]; SLC6A4 [PMID 17234900, 19541795]; SST [PMID 19541795, 22056254]; SSTR2 [PMID 19541795, 22056254]; STS [PMID 16054388, 22429990]; TAAR1 [PMID 19541795]; TNF [PMID 16030167, 22429990]; TSHB [PMID 19541795, 21072367, 21123444]; TSHR [PMID 19541795, 21123444]; VIP [PMID 7733904, 19541795]; VIPR2 [PMID 7733904, 19541795]; WNT5A [PMID 19541795, 20685861].
CGB3 catalyses a step that precedes the step catalysed by ABCC3 [PMID 8263139, 18191855, 19368227, 20130263, 22429990, 22461451 and 2 more]; AGT [PMID 16085667, 18191855, 18832102, 19368227, 19541795, 20130263 and 12 more]; AKR1C2 [PMID 11158055, 16085667, 18191855, 18832102, 19368227, 19541795 and 12 more]; AKR1C3 [PMID 16085667, 18191855, 18832102, 19010312, 19368227, 19541795 and 15 more]; AKR1C4 [PMID 11158055, 16085667, 18191855, 18832102, 19368227, 19541795 and 12 more]; AKR1D1 [PMID 16085667, 18191855, 18624455, 18832102, 19368227, 19541795 and 12 more]; CGA [PMID 2544411, 7589908, 7655650, 8263139, 11559018, 12207160 and 35 more]; COMT [PMID 22285433, 22429990]; CXCL8 [PMID 15780010, 16085667, 18191855, 18832102, 19368227, 19541795 and 12 more]; CYP19A1 [PMID 9435150, 16024248, 16030167, 16054388, 16569475, 19541795 and 5 more]; CYP1A1 [PMID 10910964, 11186135, 15142886, 15377160, 15507517, 15805301 and 4 more]; CYP1A2 [PMID 10910964, 15961252, 16790556, 22429990]; CYP1B1 [PMID 10910964, 11074351, 15142886, 15285606, 15377160, 15507517 and 6 more]; CYP2C19 [PMID 9714305, 19541795, 20667998, 21427060]; CYP3A4 [PMID 2271712, 2544411, 7589908, 7655650, 8263139, 9047321 and 31 more]; CYP3A5 [PMID 2544411, 7589908, 7655650, 8263139, 11559018, 12207160 and 8 more]; DHRS11 [PMID 22429990, 30926317]; FLG [PMID 2544411, 7589908, 7655650, 8263139, 11559018, 12207160 and 10 more]; FSHB [PMID 2544411, 7589908, 7655650, 8263139, 11559018, 12207160 and 37 more]; HADH [PMID 10600649, 22429990]; HSD17B1 [PMID 16054388, 18855374, 19541795, 20667998, 21427060, 22429990]; HSD17B12 [PMID 16166196, 17280614, 17641292, 19541795, 20667998, 21427060]; HSD17B2 [PMID 16054388, 19541795, 20667998, 21427060, 22429990]; HSD17B4 [PMID 16054388, 19541795, 20667998, 21427060, 22429990]; HSD17B7 [PMID 16054388, 19541795, 20667998, 21427060, 22429990].
CGB3 catalyses a step that precedes the step catalysed by IGF2 [PMID 19541795, 20667998, 21427060, 24055520]; IL4 [PMID 18555068, 23688403]; INHBA [PMID 16085667, 18191855, 18832102, 19368227, 19541795, 20130263 and 12 more]; INS [PMID 11889176, 19541795, 20667998, 21427060]; LHB [PMID 2544411, 7589908, 7655650, 8263139, 11559018, 11889176 and 41 more]; PAEP [PMID 8263139, 17649829, 18191855, 19368227, 20130263, 22429990 and 2 more]; PRL [PMID 2544411, 6643949, 7589908, 7655650, 8263139, 11559018 and 6 more]; SLC22A7 [PMID 15901346, 18555068]; SRD5A1 [PMID 16085667, 18191855, 18832102, 19368227, 19541795, 20130263 and 13 more]; SULT1A1 [PMID 11181495, 16517757, 17433394, 22429990]; SULT1A3 [PMID 11181495, 22429990]; SULT1E1 [PMID 11301044, 18161906, 19646966, 22429990, 23959441]; TGFB1 [PMID 16085667, 18191855, 18635743, 18832102, 19368227, 19541795 and 13 more]; UGT1A1 [PMID 15117964, 15472229, 15593333, 15769885, 16051636, 17898154 and 6 more]; UGT1A10 [PMID 15117964, 15472229, 22429990]; UGT1A3 [PMID 15117964, 15472229, 22429990, 30776358]; UGT1A7 [PMID 15117964, 15502008, 22429990]; UGT1A8 [PMID 15117964, 15472229, 17898154, 22429990]; UGT1A9 [PMID 15472229, 22429990]; UGT2B7 [PMID 15472229, 16051636, 17898154, 22429990].
CGB3 changes the state of ABCG5 [PMID 16085667, 17055487, 18191855, 18832102, 19368227, 19541795 and 12 more]; ABCG8 [PMID 16085667, 17055487, 18191855, 18832102, 19368227, 19541795 and 12 more]; ACYP1 [PMID 8263139, 18191855, 19368227, 20130263, 22429990, 22461451 and 2 more]; ADORA1 [PMID 8263139, 18191855, 19368227, 19698761, 20130263, 22429990 and 2 more]; AGR2 [PMID 8263139, 18191855, 19368227, 20130263, 20531310, 22429990 and 2 more]; AGT [PMID 8263139, 18191855, 19368227, 19698761, 20130263, 22429990 and 2 more]; AHR [PMID 8263139, 10478797, 15026081, 16085667, 16489025, 16675542 and 21 more]; AICDA [PMID 8263139, 18191855, 19139166, 19368227, 20130263, 22429990 and 2 more]; AKT1 [PMID 8263139, 18191855, 19368227, 19435893, 20130263, 22429990 and 2 more]; APP [PMID 8263139, 12182891, 18191855, 19368227, 20130263, 22429990 and 2 more]; AR [PMID 2544411, 6835285, 7589908, 7655650, 8263139, 9182867 and 96 more]; ARF6 [PMID 8263139, 18191855, 19368227, 20130263, 22429990, 22461451 and 2 more]; ARNT [PMID 8263139, 16675542, 18191855, 19368227, 20130263, 22071320 and 5 more]; ARRB2 [PMID 20667998, 22461451, 23347875, 25191754]; ATP4A [PMID 8263139, 18191855, 19368227, 20130263, 22429990, 22461451 and 2 more]; BECN1 [PMID 8263139, 18191855, 19368227, 20130263, 21034808, 22429990 and 2 more]; BID [PMID 8263139, 12574206, 16085667, 16413991, 18191855, 18832102 and 18 more]; BLOC1S1 [PMID 8263139, 18191855, 19368227, 20130263, 22429990, 22461451 and 3 more]; BRCA1 [PMID 8263139, 16417649, 16489025, 18191855, 19368227, 20130263 and 4 more]; BRD8 [PMID 8263139, 18191855, 19368227, 20130263, 22429990, 22461451 and 3 more]; BTRC [PMID 8263139, 18191855, 19368227, 20130263, 22429990, 22461451 and 2 more]; C2CD3 [PMID 8263139, 18191855, 19368227, 20130263, 22429990, 22461451 and 2 more]; CACNA1E [PMID 8263139, 18191855, 19368227, 20130263, 22429990, 22461451 and 2 more]; CACNB3 [PMID 8263139, 18191855, 19368227, 20130263, 22429990, 22461451 and 2 more]; CAD [PMID 8263139, 16675542, 18191855, 19368227, 20130263, 22429990 and 2 more].
CGB3 changes the state of CAPN1 [PMID 8263139, 18191855, 19368227, 20130263, 22429990, 22461451 and 2 more]; CARM1 [PMID 8263139, 18191855, 19368227, 20130263, 20360387, 20667998 and 4 more]; CASP3 [PMID 8263139, 15615701, 16085667, 18191855, 18832102, 19095654 and 20 more]; CASP9 [PMID 8263139, 18191855, 19368227, 20130263, 22429990, 22461451 and 2 more]; CATSPERE [PMID 8263139, 18191855, 19368227, 20130263, 22429990, 22461451 and 2 more]; CBX3 [PMID 8263139, 18191855, 19368227, 20130263, 22429990, 22461451 and 2 more]; CCDC158 [PMID 8263139, 18191855, 19368227, 20130263, 22429990, 22461451 and 2 more]; CCDC47 [PMID 8263139, 18191855, 19368227, 20130263, 22429990, 22461451 and 2 more]; CCL2 [PMID 8263139, 10614622, 16317058, 18191855, 19368227, 20130263 and 3 more]; CCN5 [PMID 8263139, 18191855, 19368227, 20130263, 22429990, 22461451 and 2 more]; CCND1 [PMID 8263139, 9705214, 18191855, 19368227, 19838210, 20130263 and 3 more]; CCNE1 [PMID 8263139, 18191855, 19368227, 20130263, 22429990, 22461451 and 2 more]; CCNG2 [PMID 8263139, 18191855, 19368227, 20130263, 22429990, 22461451 and 2 more]; CD58 [PMID 8263139, 18191855, 19368227, 20130263, 22429990, 22461451 and 2 more]; CDC14A [PMID 8263139, 18191855, 19368227, 20130263, 22429990, 22461451 and 2 more]; CDK2 [PMID 8263139, 9705214, 16085667, 18191855, 18832102, 18850315 and 14 more]; CDK4 [PMID 8263139, 9705214, 18191855, 19368227, 20130263, 22429990 and 2 more]; CDKN1A [PMID 8263139, 9705214, 16085667, 18191855, 18832102, 18850315 and 16 more]; CDKN1B [PMID 16085667, 18191855, 18832102, 18850315, 19368227, 19541795 and 12 more]; CEBPB [PMID 8263139, 17395694, 18191855, 19368227, 20130263, 22429990 and 2 more]; CHD9 [PMID 8263139, 18191855, 19368227, 20130263, 22429990, 22461451 and 2 more]; CHRNA3 [PMID 8263139, 11711029, 18191855, 19368227, 20130263, 22429990 and 2 more]; CHRNA4 [PMID 8263139, 11517245, 16085667, 18191855, 18832102, 19368227 and 13 more]; CHRNB2 [PMID 8263139, 11517245, 16085667, 18191855, 18832102, 19368227 and 13 more]; CHRNB4 [PMID 8263139, 11711029, 18191855, 19368227, 20130263, 22429990 and 2 more].
CGB3 changes the state of CNOT1 [PMID 8263139, 18191855, 19368227, 20130263, 22429990, 22461451 and 2 more]; COG3 [PMID 8263139, 18191855, 19368227, 20130263, 22429990, 22461451 and 2 more]; COMT [PMID 8263139, 18191855, 19368227, 20130263, 22429990, 22461451 and 2 more]; CREBBP [PMID 8263139, 16417649, 17872375, 18191855, 19368227, 19620290 and 12 more]; CRH [PMID 16085667, 18191855, 18832102, 19368227, 19541795, 20130263 and 12 more]; CRHR1 [PMID 16085667, 18191855, 18832102, 19368227, 19541795, 20130263 and 12 more]; CSF2 [PMID 8263139, 16317058]; CTNNB1 [PMID 8263139, 18191855, 19368227, 20130263, 22429990, 22461451 and 3 more]; CTSD [PMID 2278856, 7498097, 7909315, 8263139, 8384872, 8385571 and 9 more]; CXCL1 [PMID 8263139, 16317058]; CXCL12 [PMID 8263139, 18191855, 19368227, 20130263, 20549624, 22429990 and 2 more]; CXCL8 [PMID 2544411, 7589908, 7655650, 8263139, 11559018, 12207160 and 12 more]; CYC1 [PMID 8263139, 18191855, 19368227, 20130263, 22429990, 22461451 and 2 more]; CYP17A1 [PMID 14522586, 16085667, 18191855, 18832102, 19368227, 19541795 and 12 more]; CYP19A1 [PMID 16039845, 16085667]; CYP1A1 [PMID 8263139, 15026081, 15837795, 15964790, 16675542, 18191855 and 7 more]; CYP1B1 [PMID 8263139, 18191855, 19368227, 19563207, 20130263, 22071320 and 4 more]; CYP2A6 [PMID 8263139, 17646279, 18191855, 19368227, 20130263, 22429990 and 2 more]; CYP2C9 [PMID 8263139, 16085667, 18191855, 18832102, 19368227, 19541795 and 13 more]; CYP3A4 [PMID 8263139, 9047321, 18191855, 19368227, 20130263, 22429990 and 2 more]; DEK [PMID 8263139, 18191855, 19368227, 20130263, 22429990, 22461451 and 2 more]; DHRS9 [PMID 8263139, 18191855, 19368227, 20130263, 20404318, 22429990 and 2 more]; DHX30 [PMID 8263139, 18191855, 19368227, 20130263, 22429990, 22461451 and 2 more]; DISC1 [PMID 16293762, 20667998, 22461451, 23347875]; DNAJA3 [PMID 8263139, 18191855, 19368227, 20130263, 22429990, 22461451 and 2 more].
CGB3 changes the state of DNAJB11 [PMID 8263139, 18191855, 19368227, 20130263, 22429990, 22461451 and 2 more]; DNMT1 [PMID 8263139, 18191855, 19368227, 20130263, 20631324, 22429990 and 3 more]; DNMT3B [PMID 8263139, 18191855, 19368227, 20130263, 22429990, 22461451 and 2 more]; DYSF [PMID 8263139, 18191855, 19368227, 20130263, 22429990, 22461451 and 2 more]; E2F1 [PMID 8263139, 18191855, 19368227, 20130263, 22429990, 22461451 and 2 more]; EDN1 [PMID 8263139, 16085667, 18191855, 18832102, 19368227, 19541795 and 13 more]; EFHD2 [PMID 8263139, 18191855, 19368227, 20130263, 22429990, 22461451 and 2 more]; EFR3A [PMID 8263139, 18191855, 19368227, 20130263, 22429990, 22461451 and 2 more]; EGFR [PMID 8263139, 18191855, 19368227, 20130263, 22429990, 22461451 and 2 more]; EIF2S1 [PMID 8263139, 18191855, 19368227, 20130263, 22429990, 22461451 and 2 more]; ENAH [PMID 8263139, 18191855, 19368227, 20130263, 22429990, 22461451 and 2 more]; EP300 [PMID 8263139, 16489025, 18191855, 18487222, 19368227, 20048160 and 13 more]; ERG [PMID 19541795, 20601956, 20667998, 21427060]; ESR1 [PMID 2544411, 7589908, 7655650, 8263139, 8858116, 9048584 and 218 more]; ESR2 [PMID 2544411, 7589908, 7655650, 8263139, 8650195, 9492041 and 84 more]; ESRRG [PMID 8263139, 18191855, 19368227, 20130263, 22429990, 22461451 and 2 more]; EZH2 [PMID 8263139, 18191855, 19368227, 20130263, 22429990, 22461451 and 2 more]; FAS [PMID 8263139, 18191855, 19139166, 19368227, 20130263, 22429990 and 2 more]; FHL2 [PMID 8263139, 15666801, 18191855, 19368227, 20130263, 22429990 and 2 more]; FLNC [PMID 8263139, 18191855, 19368227, 20130263, 22429990, 22461451 and 2 more]; FLT1 [PMID 8263139, 18191855, 19368227, 19828145, 20130263, 22429990 and 2 more]; FOS [PMID 8263139, 17157789, 18191855, 19368227, 20130263, 22429990 and 2 more]; FOXA1 [PMID 8263139, 22258452]; FOXM1 [PMID 8263139, 18191855, 19368227, 20130263, 20208560, 22429990 and 2 more]; FOXO1 [PMID 8263139, 16085667, 18191855, 18832102, 19368227, 19541795 and 13 more].
CGB3 changes the state of FSHB [PMID 2544411, 7589908, 7655650, 8263139, 11559018, 12207160 and 7 more]; G6PC1 [PMID 8263139, 16085667, 18191855, 18832102, 19368227, 19541795 and 13 more]; GAS6 [PMID 8263139, 20048160]; GATA2 [PMID 8263139, 22258452]; GH1 [PMID 8263139, 15772906, 16085667, 18191855, 18832102, 19368227 and 13 more]; GIPC1 [PMID 8263139, 18191855, 19368227, 20130263, 22429990, 22461451 and 2 more]; GLP1R [PMID 20667998, 22461451, 23347875, 25191754]; GLUD1 [PMID 8263139, 18191855, 19368227, 20130263, 22429990, 22461451 and 2 more]; GNA12 [PMID 8263139, 18191855, 19368227, 20130263, 22429990, 22461451 and 2 more]; GNAQ [PMID 8263139, 18191855, 19368227, 20130263, 22429990, 22461451 and 5 more]; GNB3 [PMID 8263139, 18191855, 19368227, 20130263, 22429990, 22461451 and 2 more]; GNRH1 [PMID 8263139, 10566683, 16085667, 18191855, 18832102, 19368227 and 13 more]; GPC4 [PMID 8263139, 18191855, 19368227, 20130263, 22429990, 22461451 and 2 more]; GPER1 [PMID 8263139, 17088055, 18191855, 19368227, 20130263, 21300668 and 6 more]; GPS2 [PMID 8263139, 18191855, 19368227, 19858209, 20130263, 22429990 and 2 more]; GREB1 [PMID 8263139, 18191855, 19368227, 20068169, 20130263, 20846786 and 8 more]; GRK2 [PMID 20667998, 22461451, 23347875, 25191754]; GSK3B [PMID 8263139, 18191855, 19368227, 20130263, 22429990, 22461451 and 2 more]; GSN [PMID 8263139, 18191855, 19368227, 20130263, 22429990, 22461451 and 2 more]; H1-3 [PMID 8263139, 18191855, 19368227, 20130263, 22429990, 22461451 and 2 more]; H19 [PMID 8263139, 17962382, 18191855, 19368227, 20130263, 22429990 and 2 more]; HDAC1 [PMID 8263139, 16489025, 18191855, 19368227, 20130263, 22429990 and 3 more]; HELZ2 [PMID 8263139, 18191855, 19368227, 20130263, 22429990, 22461451 and 3 more]; HNF4A [PMID 8263139, 16085667, 18191855, 18832102, 19368227, 19541795 and 13 more]; HOXA10 [PMID 8263139, 15236964, 15890768, 18191855, 19368227, 20130263 and 3 more].
CGB3 changes the state of HOXB9 [PMID 8263139, 18191855, 19368227, 20130263, 22429990, 22461451 and 2 more]; HOXC6 [PMID 8263139, 18191855, 19368227, 20130263, 22429990, 22461451 and 2 more]; HR [PMID 8263139, 18191855, 19368227, 20130263, 22429990, 22461451 and 2 more]; HRH2 [PMID 20667998, 22461451, 23347875]; HSD11B1 [PMID 2544411, 7589908, 7655650, 8263139, 11559018, 12207160 and 10 more]; HSD17B10 [PMID 8263139, 16085667, 18191855, 18832102, 19368227, 19541795 and 14 more]; HSD17B2 [PMID 8263139, 18191855, 19368227, 20130263, 21972996, 22429990 and 2 more]; HSDL2 [PMID 8263139, 18191855, 19368227, 20130263, 22429990, 22461451 and 2 more]; HSF2 [PMID 8263139, 17395694, 18191855, 19368227, 20130263, 22429990 and 2 more]; HSPA7 [PMID 8263139, 18191855, 19368227, 20130263, 22429990, 22461451 and 2 more]; HSPB1 [PMID 8263139, 11174852, 18191855, 19368227, 19698761, 20130263 and 3 more]; HSPB8 [PMID 8263139, 18191855, 19368227, 20130263, 22071320, 22429990 and 3 more]; HSPH1 [PMID 8263139, 18191855, 19368227, 20130263, 22429990, 22461451 and 2 more]; HTR1A [PMID 8263139, 18191855, 19368227, 20130263, 21990073, 22429990 and 2 more]; IDH3A [PMID 8263139, 18191855, 19368227, 20130263, 22429990, 22461451 and 2 more]; IGF1 [PMID 2544411, 7589908, 7655650, 8263139, 11559018, 12207160 and 24 more]; IGF1R [PMID 8263139, 16024245, 18191855, 19368227, 19815064, 20130263 and 4 more]; IGF2 [PMID 8263139, 16037384, 18191855, 19368227, 20130263, 22429990 and 2 more]; IGFBP1 [PMID 8263139, 16085667, 18191855, 18832102, 19368227, 19541795 and 14 more]; IGFBP2 [PMID 8263139, 15809018, 16085667, 18191855, 18832102, 19368227 and 13 more]; IGFBP3 [PMID 2544411, 7589908, 7655650, 8263139, 11559018, 12207160 and 21 more]; IL11 [PMID 8263139, 16085667, 18191855, 18832102, 19368227, 19541795 and 13 more]; IL12A [PMID 8263139, 16085667, 18191855, 18832102, 19368227, 19541795 and 13 more]; IL12B [PMID 8263139, 16085667, 18191855, 18832102, 19368227, 19541795 and 13 more]; IL1B [PMID 8263139, 16934544, 18191855, 19368227, 20130263, 22429990 and 2 more].
CGB3 changes the state of IL1RN [PMID 8263139, 16934544, 18191855, 19368227, 20130263, 22429990 and 2 more]; IL6 [PMID 8263139, 12538720, 15528032, 15983630, 16085667, 16134523 and 25 more]; ILK [PMID 8263139, 18191855, 19368227, 20130263, 22429990, 22461451 and 3 more]; INF2 [PMID 8263139, 18191855, 19368227, 20130263, 22429990, 22461451 and 2 more]; INHBA [PMID 8263139, 16085667, 17636213, 18191855, 18832102, 19368227 and 16 more]; IRS1 [PMID 8263139, 18191855, 19368227, 19435893, 20130263, 22429990 and 2 more]; ITGB3BP [PMID 8263139, 18191855, 19368227, 20130263, 22429990, 22461451 and 2 more]; JMJD1C [PMID 8263139, 18191855, 19368227, 20130263, 22429990, 22461451 and 2 more]; JPT2 [PMID 8263139, 18191855, 19368227, 20130263, 22429990, 22461451 and 2 more]; JUN [PMID 8263139, 17088408, 17395694, 18191855, 19368227, 20130263 and 3 more]; JUND [PMID 8263139, 18191855, 19368227, 20130263, 22429990, 22461451 and 2 more]; KARS1 [PMID 8263139, 18191855, 19368227, 20130263, 22429990, 22461451 and 2 more]; KAT2B [PMID 8263139, 18191855, 19368227, 20130263, 22429990, 22461451 and 2 more]; KAT5 [PMID 8263139, 18191855, 19368227, 20130263, 22429990, 22461451 and 3 more]; KHDRBS2 [PMID 8263139, 18191855, 19368227, 20130263, 22429990, 22461451 and 2 more]; KLK3 [PMID 8263139, 9231780, 15950459, 16648561, 16951154, 18191855 and 11 more]; KLRC1 [PMID 8263139, 17962382, 18191855, 19368227, 20130263, 22429990 and 2 more]; KLRC3 [PMID 8263139, 17395694, 18191855, 19368227, 20130263, 22429990 and 2 more]; KMT2B [PMID 8263139, 18191855, 19368227, 20130263, 22429990, 22461451 and 2 more]; KMT2C [PMID 8263139, 18191855, 19368227, 20130263, 22429990, 22461451 and 4 more]; KMT2D [PMID 8263139, 18191855, 19368227, 20130263, 22429990, 22461451 and 3 more]; KRT19 [PMID 8263139, 18191855, 19368227, 20130263, 20160136, 22429990 and 2 more]; KRT28 [PMID 8263139, 18191855, 19368227, 20130263, 22429990, 22461451 and 2 more]; KRT33B [PMID 8263139, 18191855, 19368227, 20130263, 22429990, 22461451 and 2 more]; L1CAM-AS1 [PMID 8263139, 18191855, 19368227, 20130263, 22429990, 22461451 and 2 more].